Equation: 3-phenylpyruvate + L-tryptophan = indole-3-pyruvate + L-phenylalanine
Left side:
- 3-phenylpyruvate [keto-phenylpyruvate]: CHEBI:18005; formula C9H7O3, charge -1; SMILES O=C([O-])C(=O)Cc1ccccc1
- L-tryptophan [L-tryptophan zwitterion]: CHEBI:57912; formula C11H12N2O2, charge 0; SMILES [NH3+][C@@H](Cc1c[nH]c2ccccc12)C(=O)[O-]
Right side:
- indole-3-pyruvate [3-(indol-3-yl)pyruvate]: CHEBI:17640; formula C11H8NO3, charge -1; SMILES O=C([O-])C(=O)Cc1c[nH]c2ccccc12
- L-phenylalanine [L-phenylalanine zwitterion]: CHEBI:58095; formula C9H11NO2, charge 0; SMILES [NH3+][C@@H](Cc1ccccc1)C(=O)[O-]
Reaction SMILES (left to right): O=C([O-])C(=O)CC1=CC=CC=C1.[NH3+][C@@H](CC1=CNC2=C1C=CC=C2)C(=O)[O-]>>O=C([O-])C(=O)CC1=CNC2=C1C=CC=C2.[NH3+][C@@H](CC1=CC=CC=C1)C(=O)[O-]
Status: approved, chemically balanced.

Enzymes curated in Swiss-Prot (1 proteins, 1 organisms):
- Aspergillus nidulans (strain FGSC A4 / ATCC 38163 / CBS 112.46 / NRRL 194 / M139) (Emericella nidulans): tdiD (A7XRY8; physiological direction left-to-right; experimental; PMID:17704773)

Literature: PMID:17584611, PMID:17704773, PMID:5837443

Enzyme classification: EC 2.6.1.28, tryptophan--phenylpyruvate transaminase
Gene Ontology function: GO:0047299 L-tryptophan:phenylpyruvate transaminase activity
Cross-references: MetaCyc 2.6.1.28-RXN; KEGG R01376
Comment: Published in: Koide, Y., Honma, M. and Shimomura, T. L-Tryptophan-alpha-ketoisocaproate aminotransferase from Pseudomonas sp. Agric. Biol. Chem. 44 (1980) 2013–2019.
Rhea entry RHEA:13741.
